Dexrazoxane
Homo sapiens, Comparative Toxicogenomics Database, MeSH D064730

Dexrazoxane analog results in decreased activity of protein:
- TOP2A (PMID 28941780)

Dexrazoxane results in decreased activity of protein:
- TOP2A (PMID 28941780)

Effects on cell and tissue processes:
- Daunorubicin promotes the reaction [Dexrazoxane results in decreased cell population proliferation], in HL-60 Cells (PMID 28941780)
- [Dexrazoxane analog co-treated with Daunorubicin] results in decreased cell population proliferation, in HL-60 Cells (PMID 28941780)
- Dexrazoxane promotes the reaction [Daunorubicin results in decreased cell population proliferation], in HL-60 Cells (PMID 28941780)
- Dexrazoxane results in decreased cell population proliferation, in HL-60 Cells (PMID 28941780)
- Dexrazoxane promotes the reaction [Daunorubicin results in increased negative regulation of cell population proliferation], in HL-60 Cells (PMID 38290791)
- Dexrazoxane results in increased negative regulation of cell population proliferation, in HL-60 Cells (PMID 38290791)
